SynGO synapse annotation of Pak3
Organism: Mus musculus
Type: Gene Ontology causal activity model
Rationale: Fig.7: "DOCK10 regulates spine formation via Cdc42-N-WASP and -PAK3 pathways" - "As shown previously, expression of N-WASPΔWA, a construct encoding N-WASP deleted of its C-terminal WA domain and thus unable to bind the Arp2/3 complex and G-actin (Supplemental Figure S4; Wegner et al., 2008 blue right-pointing triangle), or expression of this domain alone (N-WASP WA) affected the number of spines in cultured hippocampal neurons (Figure 7C). Expression of a kinase-dead form of PAK3 (PAK3 KD; Supplemental Figure S4) also affected spine number (Figure 7C). Strikingly, coexpression of DOCK10 with either N-WASPΔWA or N-WASP WA or PAK3 KD impaired DOCK10's effect on spine formation (Figure 7C).". Experimental description: - "Male and female Pcp2-GFP or wild-type C57BL/6 mice (Jackson Laboratories, Bar Harbor, ME) and Swiss mice (Janvier Labs, St. Berthevin, France) used for organotypic cultures and for primary cultures of hippocampal neurons were housed at the animal house facility of the Institut de Génétique Moléculaire de Montpellier (Montpellier, France) or of the Integrati..."
Gene products: Pak3

Annotated activities:
1. activity of Pak3 [confocal microscopy, over expression analysis: PMID 25851601]
   part of: regulation of postsynapse organization (occurs in glutamatergic synapse (part of hippocampal formation)) [PMID 25851601]